Caption: Putative mechanistic model of insulin resistance via c-Jun N-terminal kinase (JNK) activation. This simplified putative model describes JNK activation pathway as a phosphorylation target of a variety of extracellular stimuli, e.g., proinflammatory cytokines as well as intracellular stimuli, oxidative stress, and oxidized mtDNA. Upon activation, phosphorylated JNK promotes direct serine phosphorylation of insulin receptor substrate protein IRS1, thus causing a defective IRS1 tyrosine phosphorylation and reduced phosphatidylinositide 3 kinase (PI3K) and AKT signaling in response to insulin receptor activation. Phosphorylation of serine residues inhibits the interaction of IRS1 with the insulin receptor, thereby blocking the response to insulin. Being applicable this model for neuronal IR would lead to disastrous consequences for most of the cellular stirpes within the brain. JNK activation by ROS-free radicals, Aβ, and hyperphosphorylated Tau promotes the transcriptional expression of proinflammatory cytokines, which in turn may enhance the production of ROS, the mitochondrial dysfunction, and the accumulation of neurotoxic Aβ+p-Tau, which ultimately enhance IR. Similarly, RAGE activates the transcription of proinflammatory products. A putative vicious circle would presuppose that ROS spillover within the mitochondrial environment amplifies inflammation, impairs, and damages OXPHOS enzymes and provoke mtDNA damages/mutations. These events ultimately synergize and amplify IR and neuronal energetic collapse, leading to the organelle fragmentation. Accordingly, the pool of dysfunctional and fragmented mitochondria will induce neuronal demise.
Paper: Insulin Resistance at the Crossroad of Alzheimer Disease Pathology: A Review. Jorge Berlanga-Acosta, et al. Front Endocrinol (Lausanne). 2020;11:560375. PMC7674493, F1
Pathway figure: Putative mechanistic model of insulin resistance via c-Jun N-terminal kinase (JNK) activation
